Pathway figure: Biosynthesis of N-3 and N-6 PUFAs
Paper: Promising Effects of N-Docosahexaenoyl Ethanolamine in Breast Cancer: Molecular and Cellular Insights. Giuseppina Augimeri, et al. Molecules. 2023 May;28(9). PMC10180201, F1

Caption: Biosynthesis of N-3 and N-6 PUFAs. The biosynthesis of N-3 and N-6 polyunsaturated fatty acids (PUFAs) involves competition between the N-6 PUFA linoleic acid (LA), and the N-3 PUFA alpha-linolenic acid (ALA), for binding to delta (∆)-6 desaturase. Depending on the amount of dietary intake of PUFAs, one of these metabolic pathways is activated. If the intake of N-6 PUFAs is higher than N-3 PUFAs, the metabolic pathway leads to the synthesis of arachidonic acid (AA). On the other hand, if the intake of N-3 PUFAs is higher than N-6 PUFAs, the metabolic pathway leads to the synthesis of eicosapentaenoic acid (EPA) and docosapentaenoic acid (DHA).
